Signed signalling graph, receptors to effectors. Organism: Homo sapiens.

NR1H4 RXRA activates (+) ABCB11; ABCC2; NR0B2
NR1H4 cholic acid activates (+) ABCB11; ABCC2; NR0B2
NR0B2 inhibits (-) SLCO1B1; SLC10A1; CYP7A1
CYP7A1 activates (+) Cholesterol metabolism
SLC10A1 activates (+) Ion transport
SLCO1B1 (any of SLCO1B1, SLCO1B3, SLCO1B7, SLCO1A2) activates (+) Ion transport
ABCC2 activates (+) Transport
ABCB11 activates (+) Transport
NR1H4 RXRA activates (+) ABCB4; SLC51A SLC51B
NR1H4 cholic acid activates (+) ABCB4; SLC51A SLC51B
SLC51A SLC51B activates (+) Transport
ABCB4 activates (+) Transport
Secretin activates (+) SCTR
SCTR activates (+) GNAS
GNAS activates (+) ADCY1
ADCY1 (any of ADCY1, ADCY2, ADCY3, ADCY5, ADCY6, ADCY7, ADCY8, ADCY9, ADCY4) activates (+) 3',5'-cyclic AMP
3',5'-cyclic AMP activates (+) PRKACA
PRKACA (any of PRKACA, PRKACB, PRKACG) activates (+) CFTR
CFTR activates (+) Ion transport

Genes (29): ABCB11, ABCB4, ABCC2, ADCY1, ADCY2, ADCY3, ADCY4, ADCY5, ADCY6, ADCY7, ADCY8, ADCY9, CFTR, CYP7A1, GNAS, NR0B2, NR1H4, PRKACA, PRKACB, PRKACG, RXRA, SCTR, SLC10A1, SLC51A, SLC51B, SLCO1A2, SLCO1B1, SLCO1B3, SLCO1B7

Pathway: Bile secretion